Uncharacterized oxidoreductase YMR226C (YMR226C, UniProt Q05016)

Organism: Saccharomyces cerevisiae S288C
EC: 1.1.1.-, 1.1.1.381
General function: Involved in oxidoreductase activity

Reactions
NADP + L-Allothreonine <=> L-2-amino-3-oxobutanoic acid + NADPH + hydron
NADP + L-Serine <=> NADPH + hydron + L-3-Oxoalanine

Metabolites
L-Serine; L-Allothreonine; NADPH; NADP; L-2-amino-3-oxobutanoic acid; hydron

Gene Ontology
Function: catalytic activity; binding; oxidoreductase activity
Process: metabolic process; oxidation reduction

References
PMID 14562106, PMID 9169872, PMID 12535615